Organism: Shigella flexneri serotype 5b (strain 8401)

Sub-pathway: glutathione from L-cysteine and L-glutamate
Step 1 of 2: Glutamate--cysteine ligase, gene gshA (SFV_2816), UniProt Q0T1B9, EC 6.3.2.2
  L-cysteine + L-glutamate + ATP = gamma-L-glutamyl-L-cysteine + ADP + phosphate + H(+) [RHEA:13285]
  Evidence for the pathway: by sequence model

Pathway: glutathione biosynthesis (sulfur metabolism) in Shigella flexneri serotype 5b (strain 8401).
